Pathway figure: Significantly affected canonical pathway “interferon signaling”, as determined by IPA® analysis
Paper: Comparative proteomic analyses demonstrate enhanced interferon and STAT-1 activation in reovirus T3D-infected HeLa cells. Peyman Ezzati, et al. Front Cell Infect Microbiol. 2015;5:30. PMC4388007, Figure 4
Possible Homo sapiens genes, matched automatically to the figure's text: JAK1, TYK2, SOCS1, PIAS1, BCL2, SRF, BAX, PSMB8, IFI35, IRF9, IRF1, IFIT3, OAS1, IFNG, MX1

Caption: Significantly affected canonical pathway “interferon signaling”, as determined by IPA® analysis. Red indicates highly up-regulated proteins, light green indicates down-regulated, gray represents not significantly affected, and white represents molecules known to be part of the pathway but not identified by iTRAQ. Examples of additional affected canonical pathways are depicted in Supplementary Figure .
